Kinetic measurements of one enzymatic reaction
Cricetulus griseus: lysine---tRNA ligase (EC 6.1.1.6).
  forward direction; rate law Michaelis-Menten; recombinant; pH 7.5, 25 °C; Km(Acc-tRNA(Lys)) 0.00012 ± 2.2e-05 M, concentration(L-Lysine) 0.00015 M, kcat/Km(Acc-tRNA(Lys)) 0.8 M^-1 s^-1, kcat 9.6e-05 ± 2.4e-05 s^-1, concentration(ATP) 0.002 M, concentration(unknown compound) 2.5e-06 M, concentration(Acc-tRNA(Lys)) 9e-06 to 0.000136 M

Reaction: ATP + L-Lysine + Acc-tRNA(Lys) <-> Diphosphate + AMP + L-Lysyl-tRNA(Lys) (SABIO-RK)